Compound: N-Acetyl-6-diazo-5-oxo-L-norleucine
KEGG compound C22457

## Properties
* Formula: C8H11N3O4
* Exact mass: 213.0750
* Mol weight: 213.19

## Reactions
* Acetyl-CoA + 6-Diazo-5-oxo-L-norleucine <=> CoA + N-Acetyl-6-diazo-5-oxo-L-norleucine (R12932, EC 2.3.1.307)

## Comment
* Same as: D03920

## Cross-references
* CAS: 2508-89-6
* PubChem: 497619816
